# [heparan sulfate]-glucosamine 3-sulfotransferase 1
KEGG ortholog K01024
Symbol: HS3ST1
EC: 2.8.2.23

Pathways:
* Glycosaminoglycan biosynthesis - heparan sulfate / heparin (map00534)

Functional classification:
* KEGG Orthology (KO) > Brite Hierarchies > Protein families: metabolism > Glycosyltransferases
* Enzymes > 2. Transferases > 2.8  Transferring sulfur-containing groups > 2.8.2  Sulfotransferases > 2.8.2.23  [heparan sulfate]-glucosamine 3-sulfotransferase 1
* Glycosyltransferases > Unclassified > Sulfotransferases

Genes in model organisms:
* Homo sapiens (human): HS3ST1
* Mus musculus (house mouse): Hs3st1
* Rattus norvegicus (rat): Hs3st1
* Danio rerio (zebrafish): hs3st1l1, hs3st1l2, hs3st1

Cross-references:
* GO: 0008467

References:
* Shworak NW et al. Molecular cloning and expression of mouse and human cDNAs encoding heparan sulfate D-glucosaminyl 3-O-sulfotransferase. J Biol Chem 272:28008-19 (1997) PMID:9346953
